pitpnb, phosphatidylinositol transfer protein, beta (Danio rerio)

Lipid-related gene in the LIPID MAPS Proteome Database (LMP011688). Gene ID 393894. UniProt Q7ZUU3.

Synonyms: zgc:56092
GO process: transport (IEA)
GO component: intracellular (IEA)
Domains: Phosphatidylinositol transfer protein; START-like domain